S-adenosylmethioninamine biosynthesis in Pyrobaculum islandicum (strain DSM 4184 / JCM 9189 / GEO3)

Class: Amine and polyamine biosynthesis

Sub-pathway: S-adenosylmethioninamine from S-adenosyl-L-methionine
Step 1 of 1: S-adenosylmethionine decarboxylase proenzyme, gene speH (Pisl_1580), UniProt A1RUV2, EC 4.1.1.50
  S-adenosyl-L-methionine + H(+) = S-adenosyl 3-(methylsulfanyl)propylamine + CO2 [RHEA:15981]
  Cofactors: pyruvate
  Evidence for the pathway: by sequence model
